Regulon: SigB regulon
Species: Bacillus subtilis 168
Database: DBTBS 4.1
Description: RNA Polymerase Sigma-37 Factor (Sigma-B). General stress factor sigma.
Regulator gene: RNA polymerase sigma-37 factor (sigma(B))
Consensus sequence: AGGTTT(-35)-N17-GGGTAT(-10)
Positions: relative to the transcription start

Activated targets (90):
- aldY, putative aldehyde dehydrogenase: site ATTCGTTTACATATTGGCTTCAGCGGAAATAGAAGAAGACA, Petersohn A, et al. (1999): HB
Operon bmrU-bmr-bmrR
  - bmrU, putative lipid kinase BmrU: site TCTTCGTTTACTGCTTACAGAAAAAGGGGATTATATAACCAGAA at -40:+4, Petersohn A, et al. (1999): PE RG
  - bmr, multidrug-efflux transporter
  - bmrR, transcriptional regulator (MerR family)
Operon cdd-era
  - cdd, cytidine/deoxycytidine deaminase: site TTTTTAGAAATGGGCGTGAAAAAAAGCGCGCGATTATGTAAAATATAAAGTGAT at -48:+6, Wang LF, et al. (1984): S1 RO; Song BH & Neuhard J (1989): HM
  - era, maturation of 16S RNA and assembly of 30S ribosomal subunit GTPase
- clpP, ATP-dependent Clp protease proteolytic subunit; Maxwell's demon: site CATACGATGGTTTGAACCCCTGTATTTTTGGGGAAAATGGGAAAAAGAGACGACTTTGCATATC at -45:+19, Gerth U, et al. (1998): PE DB HM; Voelker U, et al. (1994): 2D PAGE
- csbA, conserved membrane protein of unknown function: site ATGGTGATTGATTTTGGCTGAAAAGGGGTATGGTGTAAGTAGA at -40:+3, Boylan SA, et al. (1991): PE DB RG
- csbB, putative bactoprenol glycosyl transferase, phage origin: site AAAAAACAGGTTTAAACGACTTTAAAAAAAGGAATAGCCTTACTGA at -43:+3, Akbar S & Price CW (1996): RG; Huang X & Helmann JD (1998): PE RG
- csbC, putative metabolite transporter: site TTTTCAAAACAAATGTTTCAAATGAGATAGGAAATGGGTACTAATCTATTAACTT, Akbar S, et al. (1999): RG; binding site mutation
Operon ywmF-csbD
  - csbD, stress response protein: site TAACATTAGAATGTTTATTGCCTCTCAGATCGGGAAGTTAACAAGTACACACAT, Akbar S, et al. (1999): RG; binding site mutation
Operon csbX-bofC
  - csbX, putative catecholate siderophose exporter: site TTTTAATCTAACAGGATTACAATTCAGCAAGCTTGGGTATATACTCCATTGATACTTTAA at -50:+10, Gomez M & Cutting SM (1997): PE
Operon gcaD-prs-ctc
  - ctc, ribosomal protein BL25 (Ctc), binding 5S RNA: site CGAGGTTTAAATCCTTATCGTTATGGGTATTGTTTGTAATAG at -40:+2, Ollington JF, et al. (1981): NB DP RO, in-vitro transcription; Moran CP Jr, et al. (1981): FT S1 RO, dinucleotide priming; Tatti KM & Moran CP Jr (1984): RO SDM; Igo MM & Losick R (1986): RG NB DP; Boylan SA, et al. (1993): RG; Voelker U, et al. (1994): 2D PAGE, HB; Petersohn A, et al. (1999): HB
Operon ctsR-mcsAB-clpC-radA-yacK
  - ctsR, transcriptional regulator of class III stress genes: site ATCAGCAATCAGGTTTTGTGGACCGGGAAAATGGAAATAATGAAGGATAGAG at -46:+6, Kruger E, et al. (1996): NB PE
- dps, DNA-protecting protein, mini-ferritin: site AAGAGGTTTTAGCGTACGATATTAAGGGTATACATAGTCATATA at -41:+3, Antelmann H, et al. (1997): 2D-PAGE, NB PE DB
- gsiB, general stress protein glucose starvation induced: site TGTTTGTTTAAAAGAATTGTGAGCGGGAATACAACAACCAAC at -38:+4, Maul B, et al. (1995): HB PE DB; Mueller JP, et al. (1992): PE RG NB; Voelker U, et al. (1994): 2D PAGE, HB
- gspA, putative glycosyl transferase (general stress protein): site ACGTGTTTATTTTTTTGAAAAAGGGTATGTAACTTGTAC at -37:+2, Antelmann H, et al. (1995): PE HB DB NB; Petersohn A, et al. (1999): HB
- gtaB, UTP-glucose-1-phosphate uridylyltransferase: site AAAATGTGTAAAAACATATTGAAAAGGGTAAATAGAGAATAGT at -40:+3, Varon D, et al. (1993): PE DB
Operon katE-yxiS
  - katE, catalase 2: site TAGCAGTTTATATGAAGAACGCCACGGGTAAATGTGCTGTAGAA at -40:+4, Engelmann S, et al. (1995): HB NB DB PE
  - yxiS, hypothetical protein
- katX, major catalase in spores: site AAAAAAACGGCTGTTTTAAAATCTTTCCATTCAGGGAATATTGTTACCGTTCAA at -47:+7, Petersohn A, et al. (1999): NB PE DB 2D-PAGE
- nadE, ammonium-dependent NAD+ synthetase: site ACAGTCATGATTCATTTTCATTGATTTAGGGAAATGATCAGTAATAAGGGA at -42:+9, Antelmann H, et al. (1997): NB PE
- opuE, proline transporter: site CAATGTTTCATCGCTTGAATGGCCGGGAATACTTTGTTAGGTTAA at -38:+7, Von Blohn C, et al. (1997): PE DB; Spiegelhalter F & Bremer E (1998): NB RG DP SDM
Operon phoPR
  - phoP, two-component response regulator: site GTTAAGATGACATAAAATAGAGAAATAGGATGTCGGGGAATTATAA at -38:+8, Paul S, et al. (2004): PE, In-vitro reconstitution, DB (unclear result)
  - phoR, two-component sensor histidine kinase
Operon relA-yrvI
  - relA: site TTTGCATTTATTTTATATAATATTTGGCTATTTGAACTTCTGCT at -40:+4, Wendrich TM, et al. (1997): PE
  - yrvI
Operon rsbRSTUVW-sigB-rsbX
  - rsbV, anti-anti-sigma factor (antagonist of RsbW): site GAAAGGTTTAACGTCTGTCAGACGAGGGTATAAAGCAACTAGT at -40:+3, Kalman S, et al. (1990): PE S1 DB RG; Boylan SA, et al. (1993): PE; Western blot; RG; Voelker U, et al. (1994): 2D PAGE, HB
- trxA, thioredoxin: site TCAGGTTTTAAAACAGCTCCGGCAGGGCATGGTAAAGTACAT at -40:+2, Scharf C, et al. (1998): PE, 2D-gel; Petersohn A, et al. (1999): HB
Operon yacLMN
  - yacL, putative membrane protein possibly involved in RNA binding: site TTTCGGTTAAAACCTTATGAATACGGGTATATTAATGTTGGT at -39:+3, Petersohn A, et al. (1999): HB PE
  - yacM
  - yacN
Operon gabTD
  - gabD, succinate-semialdehyde dehydrogenase: site AACGGATTACTTTTGCTGACAGCGGGAATTAACGGTAATAT at -37:+4, Petersohn A, et al. (1999): HB PE
Operon ydaDEFG
  - ydaD, putative dehydrogenase: site AGCCATGTTTATCCAAAGAGTGTGTGAGGTACACAACAAATAGAC at -40:+5, Petersohn A, et al. (1999): PE NB 2D-gel
  - ydaG, putative general stress protein: site TTGTTTAAATCTTCCCCGGATGTGGAAAAGTAACAGCGGA at -36:+4, Petersohn A, et al. (1999): PE NB 2D-gel
  - ydaE
  - ydaF, putative ribosomal protein N-acetyltransferase
- ydaP: site TCCGGGTTTTAAAGCCTTTCTCCTGTGGTATTGAAAAAAGGAA at -39:+4, Petersohn A, et al. (1999): PE NB 2D-gel
Operon ydaTS
  - ydaS, hypothetical protein: site AAGTGTTTCGAAATGATCAGGAGCGGTTATTGATTGGTAAAT, Petersohn A, et al. (1999): HB
  - ydaT, hypothetical protein: site ATGCGTTTTTATTTTTCACCTGCGGGTACCATTTTTATAAA, Petersohn A, et al. (1999): HB
Operon dctB-ydbD
  - ydbD, putative manganese-containing catalase: site GTTTTTCGTTTATCTTTCTATCGATCGGAAATATAAAAAGAGATAA at -41:+5, Price CW, et al. (2001): RACE-PCR DB
- ydbP, putative thioredoxin or thiol-disulfide isomerase: site CTTTGATTACAGCCAGAGCTGTCTGCAGGGAAACATTATGTTCTG, Petersohn A, et al. (1999): HB
Operon mhqNOP
  - ydfO, putative dioxygenase: site AAGACACCGTTTCGTTTTATGAAAACAGGGGAGAACAATTTAAGAGAGAT at -45:+5, Price CW, et al. (2001): RACE-PCR DB
- ydhK, hypothetical protein: site TTATGTTTGGCTTTGCAAACAAAGGGGAATAGGACAAACTGC, Petersohn A, et al. (1999): HB
Operon yfhKLM
  - yfhK, hypothetical protein: site ACATGTTTCACCAGCCTGTCAATCAGGGAATACCACTTATATC, Antelmann H, et al. (2000): HB
  - yfhL
  - yfhM
Operon yfkJIH
  - yfkJ, protein-tyrosine-phosphatase: site TTCATGAAGGTTTCTTTTTAGAGAAATAGGGGCAAAGAATAGGGAGGTTGCAC at -44:+9, Price CW, et al. (2001): RACE-PCR DB
  - yfkI, hypothetical protein
  - yfkH
- yflA, putative aminoacid transporter: site AAAGGTTTATGTTTTTCCATCTATGGGAAATGATTCATAAAC at -37:+5, Petersohn A, et al. (1999): HB PE
- yhdF, putative NAD(P)-dependent dehydrogenase: site TGGCGTTTATTCATTTCTGTCGTGTGGTAACGTTCAGTATCA at -38:+4, Petersohn A, et al. (1999): HB PE
Operon yhdNO
  - yhdN: site AAGGTTTAACATTTTTTCCAGAGGGGAAAAGATAGTGAAA, Petersohn A, et al. (1999): NB 2D-gel HB
  - yhdO
- nhaX, stress response protein, UspA family: Pragai Z, et al. (2002): RG
Operon yjbCD
  - yjbC, putative thiol oxidation management factor; putative acetyltransferase: site TAAGGCTGTTTAAACAAGAAGAAATGGGGTATATCTAAAAGTATGAAG at -42:+6, Petersohn A, et al. (1999): PE HB; Antelmann H, et al. (2000): PE NB
- yjgB, hypothetical protein: site ACATGTTTCGTTGCAAAAACACGGGGAAACGGAATGGTAGA, Petersohn A, et al. (1999): HB
Operon ykgAB
  - ykgA: site AATGGTTTAATGATTTTCATGATGAGGGAATAATAAATGTATT, Petersohn A, et al. (1999): HB
  - ykgB
Operon ohrB
  - ykzA: site CTCGGCAAACATAGCATGTTTAAAAAGATCAGAAAGGGAAATATAACAACTAGATA at -51:+5, Volker U, et al. (1998): PE HM
- yocK, putative general stress protein: site CGATGTTTCCATGTTTGACAGAAGGCAAAACGGGAAACAGGATAGAAAGG, Petersohn A, et al. (1999): NB 2D-gel HB
- yotK, putative nucleic acid binding protein; phage SPbeta: site TCTAGTTTCTCTTTTTAAAAGAGTAGGGTATTGCAAACAACAG, Petersohn A, et al. (1999): HB
Operon yoxA-dacC
  - yoxA: site AACGGTGTTTTTTTATTTGATAGGGGAAAATATAAAATGGA, Petersohn A, et al. (1999): HB
  - dacC, D-alanyl-D-alanine carboxypeptidase
Operon yoxCB-yoaA
  - yoxC, transition-dependent and sulfur-related metabolism protein: site TTCTGATTAAAAAAACGGATACAGGGTAATGACATAAGAAA, Petersohn A, et al. (1999): HB
  - yoxB, hypothetical protein
  - yoaA, putative N-acetyltransferase
Operon ypuBC
  - ypuB, hypothetical protein: site TGCTGATTATACAAAAAGTGGATTGGGAATGATAAAAGAACA, Petersohn A, et al. (1999): HB
  - ypuC, pseudo
- yqgZ: site CTGTAAATGGTTTAAATGAAAAATGATCCGGGTAGTTATTCTACAAAGAGATGGTT at -47:+9, Price CW, et al. (2001): RACE-PCR DB
- yqhA: site TTCGGTTTTTCACCTGTTCAGAAACTGGGCTAGCTGGATTCGAAC, Petersohn A, et al. (1999): HB
Operon yqhQP
  - yqhQ, hypothetical protein: site CTGCGAGTAAAATTTGAAAATAACGGGTATAATGCATGTAGA, Petersohn A, et al. (1999): HB
  - yqhP, hypothetical protein
Operon yqxD-dnaG-sigA
  - yqxD, hypothetical protein: site ATCCTGGGTTTTTGGCTGTGCCAAAAGGGAATAATGAAAAACAATAGCA at -41:+8, Liao CT, et al. (1999): PE
- yqxL, CorA-type divalent ion transporter: site ACTGGTTTAGTGACGCGGTTATTGGGCAATTAAAGAATAAA, Petersohn A, et al. (1999): HB
- yrvD, hypothetical protein: site CCATGTTTAAAACCAGTCTTGATTGGGAAAGTTACCTCAATA, Petersohn A, et al. (1999): HB
- ysnF, putative stress response protein: Pragai Z, et al. (2002): RG
- ytkL, putative metal-dependent hydrolase: site ATAAGTTTTTCAGCTTTTTAAAAAGGGAAAATAAAAAAAACA, Petersohn A, et al. (1999): HB
Operon ytxGHJ
  - ytxG, general stress protein: site AGTACACATGTTTATGATTGAAGAAAACGGGTAAACAGCAGTATAT at -41:+5, Varon D, et al. (1996): PE DB RG, plasmid integration
  - ytxH, hypothetical protein
  - ytxJ
- yvgO, exported stress induced factor: Pragai Z, et al. (2002): RG
- yvrE, putative sugar lactone lactonase: site AGTGGTTTGGACACCTCTTTGCCGGGAATAACAATATATAG, Petersohn A, et al. (1999): HB
- yvyD: site GATTTATGTTTCAGCAGGAATTGTAAAGGGTAAAAGAGAAATAGATACA at -42:+7, Drzewiecki K, et al. (1998): PE NB DB; Eymann C & Hecker M (2001): PE
- ywjC, hypothetical protein: site AAAAATAGGTTTACGACTTGTCAGCTTTGGGAACTTAGGCTATATAAGACAA at -44:+8, Price CW, et al. (2001): RACE-PCR DB
- ywmE, hypothetical protein: site TTTTTTATTGGTTTAAAAACAGTTTGGGCGGGAATGATACCCTAAAAAGGGGTT at -48:+6, Price CW, et al. (2001): RACE-PCR DB
- ywtG, putative carbohydrate/proton transporter: site TAAAAAGGTTTAATGGCCGGAAAAAGAGGCTAAAAGATTTCTAAAAAAATCCC at -49:+4, Price CW, et al. (2001): RACE-PCR DB
Operon yxaAB
  - yxaB, putative exopolysaccharide pyruvyl transferase (biofilm formation): site GATGCACATGCCAATGCATAGCCATCCTTCTTTTTGGGTAGAGACAGTTAACACACAAT at -48:+11, Nagorska K, et al. (2008): 5' RACE, DB RG
- yxkO: site TTTTGTTTGAAAAAGAAAAGGGACAGGAAAAATAGGAAAAGA, Petersohn A, et al. (1999): HB
- yycD, hypothetical protein: site GATCGTTTCGGACAGTAACAAGGCGGGAAAAATGCAATAAAA, Petersohn A, et al. (1999): HB
